Organism: Homo sapiens

Complexes listed under this subunit:
1. [this subunit] x2 [PDB; PDB:2yd7]
2. [this subunit], SLITRK1 [PDB; PDB:4rca]
3. [this subunit], IL1RAPL1 [PDB; PDB:5wy8]
4. [this subunit] x2, LRFN5 x2 [PDB; PDB:5xnp]

Subunit: PTPRD